Mark2 (MGI:MGI:99638)
Organism: Mus musculus
Type: Gene Ontology causal activity model

Other statements:
- Mark2 (located in basal cortex (part of compacted morula)) [direct assay: PMID 15950600]
- Mark2 (located in nucleus (part of 2-cell stage embryo)) [direct assay: PMID 15950600]
- Mark2 (located in nucleus (part of 4-8 cell stage embryo)) [direct assay: PMID 15950600]
- Mark2 (located in nucleus (part of embryo)) [direct assay: PMID 15950600]